Reaction: NADH + 2 3-hydroxypyruvate = 2 L-glyceric acid + NAD(+)
Not balanced or not checked.
Compounds:
- NADH (MNXM10; chebi:57945), C21H27N7O14P2, charge -2, SMILES NC(=O)C1=CN([C@@H]2O[C@H](COP(=O)([O-])OP(=O)([O-])OC[C@H]3O[C@@H](N4C=NC5=C4N=CN=C5N)[C@H](O)[C@@H]3O)[C@@H](O)[C@H]2O)C=CC1
- 3-hydroxypyruvate (MNXM392; chebi:17180), C3H3O4, charge -1, SMILES O=C([O-])C(=O)CO
- L-glyceric acid (MNXM147340; chebi:74324), C3H6O4, charge 0, SMILES O=C(O)[C@@H](O)CO
- NAD(+) (MNXM8; chebi:57540), C21H26N7O14P2, charge -1, SMILES NC(=O)C1=CC=C[N+]([C@@H]2O[C@H](COP(=O)([O-])OP(=O)([O-])OC[C@H]3O[C@@H](N4C=NC5=C4N=CN=C5N)[C@H](O)[C@@H]3O)[C@@H](O)[C@H]2O)=C1

The same reaction in each source database:
- BiGG: Nicotinamide adenine dinucleotide + 2 (S)-Glycerate = 3 H+ + 2 Hydroxypyruvate + Nicotinamide adenine dinucleotide - reduced
- VMH: 3 h + Nicotinamide adenine dinucleotide - reduced + 2 3-hydroxypyruvate => Nicotinamide adenine dinucleotide + 2 (S)-Glycerate

Names: Hydroxypyruvate Reductase (NADH)

Source identifiers: BiGG HPYRR2x_1, VMH HPYRR2x
MetaNetX MNXR158927
